Regulon: mcbR regulon
Organism: Corynebacterium glutamicum ATCC 13032
Source: Abasy Atlas
Regulator gene: cg3253

Repressed targets (96):
- ilvD (cg1432), dihydroxy-acid dehydratase: weak evidence
- cg1387, electron transfer flavoprotein, alpha subunit: weak evidence
- sufC (cg1762), Iron-regulated ABC transporter ATPase subunit: weak evidence
- sufD (cg1763), components of an uncharacterized iron-regulated ABC-type transporter: weak evidence
- sufR (cg1765), transcriptional regulator: weak evidence
- sufS (cg1761), cysteine desulfhydrase / selenocysteine lyase: weak evidence
- sufU (cg1760), NifU homologs involved in Fe-S cluster formation: weak evidence
- cg1147, hypothetical protein: weak evidence
- cg0107: weak evidence
- cydA (cg1301), cytochrome D ubiquinol oxidase subunit I: weak evidence
- cg2833, O-acetylserine (Thiol)-lyase: strong evidence
- cg1438: weak evidence
- cg1701, homocysteine methyltransferase: weak evidence
- cg1702, hypothetical protein: weak evidence
- nadA (cg1216), quinolinate synthetase: weak evidence
- cg3327, starvation-induced DNA protecting protein: weak evidence
- cg2195: weak evidence
- cg2196, or membrane protein: weak evidence
- cg1151, monooxygenase: weak evidence
- htaB (cg0470), hypothetical protein: weak evidence
- cg1153, monoxygenase: weak evidence
- cg1152, monoxygenase: weak evidence
- cg1156, alkanesulfonate monooxygenase: weak evidence
- cg3423, thioredoxin: weak evidence
- cg3424, N-acetymuramyl-L-alanine amidase: weak evidence
- lipA (cg2423), lipoyl synthase: weak evidence
- cg3132: weak evidence
- cg1388, pyridoxal-phosphate-dependent aminotransferase/cysteine desulfinase: weak evidence
- metX (cg0754), homoserine O-acetyltransferase: weak evidence
- metY (cg0755), O-acetylhomoserine aminocarboxypropyltransferase: strong evidence
- metB (cg2687), cystathionine gamma-synthase: weak evidence
- cg2852, glycine cleavage system protein T: weak evidence
- metE (cg1290), 5-methyltetrahydropteroyltriglutamate-- homocysteine S-methyltransferase: weak evidence
- metK (cg1806), S-adenosylmethionine synthetase: strong evidence
- cydB (cg1300), cytochrome D terminal oxidase polypeptide subunit: weak evidence
- metN (cg0736), ABC-type transporter ATPase component: weak evidence
- cysN (cg3114), Sulfate adenyltransferase subunit 1: weak evidence
- cysI (cg3118), sulfite reductase (hemoprotein): strong evidence
- cysJ (cg3119), sulfite reductase (flavoprotein): weak evidence
- cg3299, thioredoxin: weak evidence
- cg2661, hypothetical protein: weak evidence
- cysY (cg3113), hypothetical protein: weak evidence
- cysZ (cg3112), permease: weak evidence
- mshC (cg1709), cysteinyl-tRNA synthetase: weak evidence
- ramB (cg0444), MerR family transcriptional regulator: weak evidence
- cysR (cg0156), Crp family regulatory proteins: weak evidence
- cg3345, hypothetical protein: weak evidence
- cg1312, hypothetical protein: weak evidence
- cg1091, hypothetical protein: weak evidence
- cg0735: weak evidence
- cg1764, component of an uncharacterized iron-regulated ABC-type transporter: weak evidence
- sodA (cg3237), manganese superoxide dismutase: weak evidence
- thrB (cg1338), homoserine kinase: strong evidence
- moaA (cg1352), molybdenum cofactor biosynthesis protein A: weak evidence
- cg2675, ABC transporter ATPase: weak evidence
- cg2677, ABC-type dipeptide/oligopeptide/nickel transport system, permease component: weak evidence
- cg2676, ABC-type dipeptide/oligopeptide/nickel transport systems, permease component: weak evidence
- cg2679, hypothetical protein: weak evidence
- cg2678, ABC-type dipeptide/oligopeptide/nickel transport systems, component: weak evidence
- ssuD1 (cg1376), alkanesulfonate monooxygenase: weak evidence
- cg0310, catalase: weak evidence
- cg0404, nitroreductase: weak evidence
- cg3117: weak evidence
- cg3116, phosphoadenosine-phosphosulfate reductase: weak evidence
- cg1405, siderophore-interacting protein: weak evidence
- ahpD (cg2674), alkylhydroperoxidase: weak evidence
- cg2476: weak evidence
- mcbR (cg3253), TetR-type transcriptional regulator of sulfur metabolism: strong evidence
- nrtR (cg1218), ADP-ribose pyrophosphatase: weak evidence
- gat (cg1739), glutamine amidotransferase: weak evidence
- msrA (cg3236), methionine sulfoxide reductase A: weak evidence
- thiC (cg1476), thiamine biosynthesis protein ThiC: weak evidence
- cg0978, ABC-type transport system, involved in lipoprotein release, ATPase component: weak evidence
- trxB (cg3422), thioredoxin reductase: weak evidence
- cg3373: weak evidence
- cg3372, hypothetical protein: weak evidence
- cg1759: weak evidence
- hom (cg1337), homoserine dehydrogenase: strong evidence
- cg3375, hypothetical protein: weak evidence
- cg3374: weak evidence
- cg2411, hypothetical protein: weak evidence
- sigB (cg2102), RNA polymerase sigma factor SigB: weak evidence
- sigE (cg1271), RNA polymerase sigma factor SigE: weak evidence
- cysD (cg3115), sulfate adenylyltransferase subunit 2: weak evidence
- cg0047: weak evidence
- cg1215, nicotinate-nucleotide pyrophosphorylase: weak evidence
- ssuA (cg1380), aliphatic sulfonate binding protein: weak evidence
- cg1514: weak evidence
- ssuC (cg1377), aliphatic sulfonate ABC transporter transmembrane protein: weak evidence
- ssuB (cg1379), aliphatic sulfonate ABC transporter ATP-binding protein: weak evidence
- metQ (cg0737), ABC-type transport system, lipoprotein component: weak evidence
- ssuR (cg0012), transcription regulator protein: weak evidence
- cg1214, cysteine sulfinate desulfinase/cysteine desulfurase: weak evidence
- pdxS (cg0898), pyridoxal biosynthesis lyase PdxS: weak evidence
- pdxT (cg0899), glutamine amidotransferase subunit PdxT: weak evidence
- cg1386, electron transfer flavoprotein, beta subunit: weak evidence
